# GarR regulon

Organism: Oceanobacillus iheyensis HTE831
Source: RegPrecise 3
Regulator type: Transcription factor
Size: 9 genes in 2 operons
Method: comparative genomics reconstruction; positions are relative to the first gene's start codon

Regulated operons:
Operon OB2846-kdgD-OB2844-garD2-OB2842-OB2841-kgsD
  Site: GTTGATATATCAGATATCAAC at -41 (score 6.7)
  OB2846: (R)-2-hydroxyacid dehydrogenase, similar to L-sulfolactate dehydrogenase (EC 1.1.1.272)
  kdgD (OB2845): 5-dehydro-4-deoxyglucarate dehydratase (EC 4.2.1.41)
  OB2844: D-3-phosphoglycerate dehydrogenase (EC 1.1.1.95)
  garD2 (OB2843): D-galactarate dehydratase (EC 4.2.1.42), alternative enzyme
  OB2842: Predicted 5-dehydro-4-deoxyglucarate regulator YcbG
  OB2841: 5-dehydro-4-deoxyglucarate dehydratase (EC 4.2.1.41)
  kgsD (OB2840): Ketoglutarate semialdehyde dehydrogenase (EC 1.2.1.26) # in D-glucarate/D-galactarate catabolism
Operon OB2848-garR
  Site: TCTGATATATCATATACCAAA at -48 (score 6.6)
  OB2848: Glyoxylate reductase (EC 1.1.1.79) / Glyoxylate reductase (EC 1.1.1.26) / Hydroxypyruvate reductase (EC 1.1.1.81); 2-ketoaldonate reductase, broad specificity (EC 1.1.1.215) (EC 1.1.1.-)
  garR (OB2847): Predicted transcriptional regulator for galactarate utilization, GntR family

Biological process: Galactarate utilization
Effector: Galactarate
Regulator family: GntR/Others
Regulator locus tag: OB2847
Regulog: GarR - Bacillales
